Text mining of the figure suggests these Homo sapiens genes: FAS, TNF, FADD

Caption: Modulation of apoptosis by HPV early proteins: A number of the interactions of viral oncoproteins with cellular proteins and their effects on apoptosis. E2 protein is able to induce apoptosis by downregulating the transcription of E6/E7 mRNA and by binding with p53, respectively. E5 impairs the formation of the death-inducing signaling complex triggered by FasL and TRAIL. E6 protein inhibits apoptosis by targeting proapoptotic proteins, including p53 and Bax, for proteolytic degradation. E6 protein also protects cells from death receptor-induced apoptosis by blocking apoptotic signal transduction and inducing the expression of IAPs. E7 oncoprotein-expressing cells are usually predisposed to undergo apoptosis, in part due to degradation of the antiapoptotic protein pRb and E2F-1 binding. Downwards arrow, degradation of cellular proteins; inhibition arrow, inhibition status of the pathway; upwards arrow, upregulation of proteins. HPV, human papillomavirus; FasL, Fas ligand; TNF, tumor necrosis factor; TRAIL, TNF-related apoptosis-inducing ligand; IAP, inhibitor of apoptosis; TNFR, TNF receptor; FADD, Fas-associated protein with death domain.
Paper: Human papillomavirus oncoproteins and apoptosis (Review). PEIYUE JIANG, et al. Exp Ther Med. 2014 Jan;7(1):3-7. PMC3860870, Figure 1
Pathway figure: Apoptosis by HPV early proteins: A number of the interactions of viral oncoproteins with cellular proteins and their effects on apoptosis
